All TLRs signal through the common MyD88-dependent pathway
Cross talk of the first-line defense TLRs with PI3K/Akt pathway, in preconditioning therapeutic approach. Fatemeh Pourrajab, et al. Mol Cell Ther. 2015;3:4. PMC4456045, Fig. 1

All TLRs signal through the common MyD88-dependent pathway. MyD88 signals via downstream kinases eventually leading to the activation of NF-κB and inflammatory cytokine production. TLR preconditioning triggers cross activation of both MyD88-dependent and Trif-dependent pathways with PI3K/Akt to protect the heart against I/R injury. TLR activation initiates an adaptive immune respons to maintain organ function through both the PI3K survival and NF-κB signaling pathways and moderate expression of proinflammatory cytokines IL-1 ß, IL-6, and TNF-α. Activation of PI3K/Akt signaling limits pro-inflammatory and apoptotic events induced by TLR-NF-κB pathway through an endogenous compensatory mechanism and protects against I/R injuries. But, exaggerated activation of TLRs leads to a positive-feedback-regulation loop in inflammatory pathway and robuset activation of TLR-NF-κB, which subsequently results in cardiac injury and heart impairment

Automatic matches of the figure's words to Homo sapiens gene names (unchecked): MTOR, MAL, MYD88
